D-serine(out) + H(+)(out) = D-serine(in) + H(+)(in)
Rhea reaction RHEA:70647

Left side:
- D-serine [D-serine zwitterion] (outside): CHEBI:35247; formula C3H7NO3, charge 0; SMILES [NH3+][C@H](CO)C(=O)[O-]
- H(+) [hydron] (outside): CHEBI:15378; formula H, charge 1; SMILES [H+]
Right side:
- D-serine [D-serine zwitterion] (inside): CHEBI:35247; formula C3H7NO3, charge 0; SMILES [NH3+][C@H](CO)C(=O)[O-]
- H(+) [hydron] (inside): CHEBI:15378; formula H, charge 1; SMILES [H+]
Reaction SMILES (left to right): [NH3+][C@H](CO)C(=O)[O-].[H+]>>[NH3+][C@H](CO)C(=O)[O-].[H+]
Status: approved, transport across a membrane, chemically balanced.
Cross-references: EcoCyc RXN0-5130; MetaCyc RXN0-5130

Enzymes curated in Swiss-Prot (9 proteins, 6 organisms):
- Homo sapiens (Human): SLC36A2, Proton-coupled amino acid transporter 2 (Q495M3; by similarity); SLC36A1, Proton-coupled amino acid transporter 1 (Q7Z2H8; experimental; PMID:12527723)
- Mus musculus (Mouse): Slc36a2, Proton-coupled amino acid transporter 2 (Q8BHK3; experimental; PMID:11959859, PMID:15291811); Slc36a1, Proton-coupled amino acid transporter 1 (Q8K4D3; experimental; PMID:11959859)
- Rattus norvegicus (Rat): Slc36a2, Proton-coupled amino acid transporter 2 (Q8K415; experimental; PMID:15644866); Slc36a1, Proton-coupled amino acid transporter 1 (Q924A5; by similarity)
- Escherichia coli (strain K12): cycA, D-serine/D-alanine/glycine transporter (P0AAE0; physiological direction left-to-right; curator inference; PMID:4574696)
- Escherichia coli O157:H7: cycA, D-serine/D-alanine/glycine transporter (P0AAE1; physiological direction left-to-right; by similarity)
- Escherichia coli O6:H1 (strain CFT073 / ATCC 700928 / UPEC): cycA, D-serine/D-alanine/glycine transporter (A0A0H2VDI7; physiological direction left-to-right; curator inference; PMID:16952954)

Literature: PMID:12893527, PMID:11959859
